# SUN2
Organism: Homo sapiens

Complexes listed under this subunit:
- LINC complex, SUN2-KASH6 complex: IRAG2 x6, SUN2 x3 [ComplexPortal; PMID 14755292, 38291267, 33058875]
- LINC complex, SUN2-KASH5 variant: KASH5 x6, SUN2 x2 [ComplexPortal, PDB; PMID 33393904, 14755292, 22632968; PDB:6wmf]
- LINC complex, SUN2-SYNE3 variant: SYNE3 x6, SUN2 x2 [ComplexPortal, PDB; PMID 33393904, 14755292, 22632968, 33058875; PDB:6wme, PDB:6WME]